hydrogen:quinone oxidoreductase
Rhea reaction RHEA:18641

Enzyme classification: EC 1.12.5.1, hydrogen:quinone oxidoreductase
Equation: H2 + a menaquinone = a menaquinol
Left side:
- H2 [dihydrogen]: CHEBI:18276; formula H2, charge 0; SMILES [H][H]
- a menaquinone: POLYMER:9537; formula C11H8O2(C5H8)n, charge (0)(0)n; polymer of CHEBI:16374
Right side:
- a menaquinol: POLYMER:9539; formula C11H10O2(C5H8)n, charge (0)(0)n; polymer of CHEBI:18151
Status: approved, chemically balanced.
Gene Ontology function: GO:0047067 hydrogen:quinone oxidoreductase activity
Cross-references: MetaCyc 1.12.5.1-RXN; KEGG R02965

Enzymes curated in Swiss-Prot (2 proteins, 1 organisms):
- Wolinella succinogenes (strain ATCC 29543 / DSM 1740 / CCUG 13145 / JCM 31913 / LMG 7466 / NCTC 11488 / FDC 602W) (Vibrio succinogenes): hydB, Quinone-reactive Ni/Fe-hydrogenase large chain (P31883); hydA, Quinone-reactive Ni/Fe-hydrogenase small chain (P31884)

Literature: PMID:8319698, PMID:9822828, PMID:1587288
